Organism: Homo sapiens

Complexes listed under this subunit:
- Matrilin-4 complex: [this subunit] x3 [ComplexPortal; PMID 10367731, 14755292, 11279097, 29310791, 15075323]

Subunit: MATN4